OptFlux repository model iCyh755: rubber biosynthesis
Organism: an organism that the file does not name
1 reaction and 1 gene.
The model file names no subsystems; reactions are grouped by the subsystem or pathway that their identifiers have in BiGG, VMH, KEGG or MetaCyc, so a group may be only a fragment of its pathway.

1. Farnesyl diphosphate:Isopentenyl diphosphate farnesyl transferase, EC 2.5.1.31
   Isopentenyldiphosphate + Farnesyldiphosphate => PPi + trans,trans,cis-Geranylgeranyl diphosphate  (cytosol)
   Genes: Cyan8802_0125